E3 ubiquitin ligase: TBL1X (transducin beta like 1 X-linked)
Species: Homo sapiens
Database: UbiBrowser, known E3 ligase substrates
Description: E3 family: F-box

Substrates (1):
- CTNNB1 (catenin beta 1): Direct ubiquitination of beta-catenin by Siah-1 and regulation by the exchange factor TBL1; PMID 20181957
